yodH to yodI operon
Bacillus subtilis 168, SubtiWiki

Genes in order:
1. yodH (BSU_19600): unknown
2. yodI (BSU_19610): unknown

Sigma factor: sigK
